MNXR181238: alcohol dehydrogenase [NAD(P)+]

Reaction: (+)-trans-verbenol (MNXM30173) + NADP(+) (MNXM5) = NADPH (MNXM738702) + Phellandral (MNXM74856)
Not balanced or not checked.
Compounds:
- (+)-trans-verbenol (MNXM30173; metacycM:CPD-8833), C10H16O, charge 0, SMILES CC1=C[C@H](O)[C@@H]2C[C@H]1C2(C)C
- NADP(+) (MNXM5; chebi:58349), C21H25N7O17P3, charge -3, SMILES NC(=O)C1=CC=C[N+]([C@@H]2O[C@H](COP(=O)([O-])OP(=O)([O-])OC[C@H]3O[C@@H](N4C=NC5=C4N=CN=C5N)[C@H](OP(=O)([O-])[O-])[C@@H]3O)[C@@H](O)[C@H]2O)=C1
- NADPH (MNXM738702; chebi:57783), C21H26N7O17P3, charge -4, SMILES NC(=O)C1=CN([C@@H]2O[C@H](COP(=O)([O-])OP(=O)([O-])OC[C@H]3O[C@@H](N4C=NC5=C4N=CN=C5N)[C@H](OP(=O)([O-])[O-])[C@@H]3O)[C@@H](O)[C@H]2O)C=CC1
- Phellandral (MNXM74856; chebi:167401), C10H16O, charge 0, SMILES CC(C)C1CC=C(C=O)CC1
EC numbers: 1.1.1.71 (alcohol dehydrogenase [NAD(P)(+)])

The same reaction in each source database:
- ModelSEED rxn35902 (alcohol dehydrogenase [NAD(P)+]; ALCOHOL-DEHYDROGENASE-NADP+-RXN.c.metaexp.CPD-12467_CPD-8833_NADP_NADPH; alcohol dehydrogenase [NAD(P)]; alcohol:NAD(P)+ oxidoreductase; aldehyde reductase (NADPH/NADH); retinal reductase): NADP + H+ + (+)-trans-verbenol = NADPH + 4-isopropylcyclohexenecarbaldehyde
